Disease: Sideroblastic anemia
KEGG disease H00982
Category: Hematologic disease

Sideroblastic anemias are a group of disorders characterized by anemia with the emergence of ring sideroblasts in the bone marrow. Inherited sideroblastic anemia is a rare and heterogeneous disease caused by mutations of genes involved in heme biosynthesis, iron-sulfur cluster biogenesis or transport, and mitochondrial metabolism.

[Genes]
(SIDBA1) ALAS2 (5'-aminolevulinate synthase 2)
(SIDBA2) SLC25A38 (solute carrier family 25 member 38)
(SIDBA3) GLRX5 (glutaredoxin 5)
(SIDBA4) HSPA9 (heat shock protein family A (Hsp70) member 9)
(SIDBA5) HSCB (HscB mitochondrial iron-sulfur cluster cochaperone)
(ASAT) ABCB7 (ATP binding cassette subfamily B member 7)

[Pathways]
Porphyrin metabolism (hsa00860)

[Subgroups]
Pyridoxine-refractory autosomal recessive sideroblastic anemia (PRARSA)
X-linked sideroblastic anemia (XLSA)
X-linked sideroblastic anemia with ataxia (ASAT)

[Classification]
Human diseases in ICD-11 classification > 03 Diseases of the blood or blood-forming organs > Anaemias or other erythrocyte disorders > 3A72  Sideroblastic anaemia

[Comment]
Myopathy with lactic acidosis and sideroblastic anaemia (MLASA) is described in H00898. [DS:H00898]

[Cross-references]
ICD-11: 3A72
MeSH: D000756
OMIM: 300751 205950 616860 182170 619523 301310

[References]
Harigae H and Furuyama K. Hereditary sideroblastic anemia: pathophysiology and gene mutations. Int J Hematol 92:425-31 (2010) doi:10.1007/s12185-010-0688-4
Cotter PD et al. Enzymatic defect in "X-linked" sideroblastic anemia: molecular evidence for erythroid delta-aminolevulinate synthase deficiency. Proc Natl Acad Sci U S A 89:4028-32 (1992) PMID:1570328 [ALAS2]
Guernsey DL et al. Mutations in mitochondrial carrier family gene SLC25A38 cause nonsyndromic autosomal recessive congenital sideroblastic anemia. Nat Genet 41:651-3 (2009) PMID:19412178 [SLC25A38]
Camaschella C et al. The human counterpart of zebrafish shiraz shows sideroblastic-like microcytic anemia and iron overload. Blood 110:1353-8 (2007) PMID:17485548 [GLRX5]
Schmitz-Abe K et al. Congenital sideroblastic anemia due to mutations in the mitochondrial HSP70 homologue HSPA9. Blood 126:2734-8 (2015) PMID:26491070 [HSPA9]
Crispin A et al. Mutations in the iron-sulfur cluster biogenesis protein HSCB cause congenital sideroblastic anemia. J Clin Invest 130:5245-5256 (2020) PMID:32634119 [HSCB]
Bekri S et al. Human ABC7 transporter: gene structure and mutation causing X-linked sideroblastic anemia with ataxia with disruption of cytosolic iron-sulfur protein maturation. Blood 96:3256-64 (2000) PMID:11050011 [ABCB7]
